PLA2G1B (phospholipase A2, group IB (pancreas))
Signalling relations curated in SPIKE. Organism: Homo sapiens.

Interacts with: PLAA (IP) [PMID 16189514]